A lipid-related gene of Macaca mulatta (LIPID MAPS Proteome Database).

Similarity: Belongs to the G-protein coupled receptor 1 family.
KEGG pathways: Calcium signaling pathway; Neuroactive ligand-receptor interaction
GO function: prostaglandin E receptor activity (IEA)
GO component: integral component of membrane (IEA)
Domains: G protein-coupled receptor, rhodopsin-like; GPCR, rhodopsin-like, 7TM; Prostaglandin DP receptor; Prostanoid EP1 receptor; Prostanoid receptor

Together, these records describe PTGER1, prostaglandin E receptor 1 (subtype EP1), 42kDa (Macaca mulatta).